srp54 (ZFIN:ZDB-GENE-040426-818)
Organism: Danio rerio
Type: Gene Ontology causal activity model

Annotated activities:
- srp54 acts causally upstream of or within neutrophil chemotaxis [PMID 28972538]
- srp54 acts causally upstream of or within exocrine pancreas development [PMID 28972538]